# L-serine dehydratase/L-threonine deaminase (SDS, UniProt P20132)

Organism: Homo sapiens
Cofactors: Pyridoxal 5'-phosphate
EC: 4.3.1.17; 4.3.1.19
Copies in the complex: 2

## Reactions catalysed
L-Serine => Pyruvic acid + Ammonia
L-Threonine => 2-Ketobutyric acid + Ammonia
L-Serine <=> Pyruvic acid + Ammonia